# WWC2
Organism: Homo sapiens
Identifier: Q6AWC2
Protein name: Protein WWC2

Regulation collected from pathway and interaction resources:
1. AR (Androgen receptor) regulates transcription of WWC2 [HOCOMOCO, HTRIdb, ReMap, DoRothEA confidence C; PMID 20610535]
2. hsa-miR-21 targets the mRNA of WWC2 [miRTarBase; PMID 32623387]
3. Binding partners, no direction known: YWHAZ [HINT, SPIKE; PMID 15161933, 35271311]

Intercellular roles and location: intracellular